Regulon: NtrC regulon
Species: Pseudomonas syringae pv. tomato str. DC3000
Database: RegPrecise 3
Biological process: Nitrogen assimilation
Effector: Phosphorylated NtrB, signal histidine kinase
Regulator family: Fis
Regulator locus tag: PSPTO0352
Regulog: NtrC - Pseudomonadaceae
Regulator type: Transcription factor
Regulation mode: activator (repressor)
Size: 10 genes in 5 operons
Method: comparative genomics reconstruction; positions are relative to the first gene's start codon

Regulated operons:
- glnK-amtB. Sites: TGCACGCTTATGGCGCG at -348 (score 4.6); AGCACCATTGTTGTGCA at -315 (score 4.9). Genes: glnK (PSPTO0217): Nitrogen regulatory protein P-II; amtB (PSPTO0218): Ammonium transporter.
- alsT-ansA. Site: TGCACCGGTATAGTGCG at -47 (score 4.8). Genes: alsT (PSPTO5500): Predicted alanin/sodium symporter; ansA (PSPTO5501): L-asparaginase I (EC 3.5.1.1).
- ybdK-PF04168-PF01841. Site: TGCACAGGAATGGTGCG at -119 (score 5). Genes: ybdK (PSPTO2059): Carboxylate-amine ligase; PF04168 (PSPTO2060): Conserved hypothetical protein; PF01841 (PSPTO2061): Transglutaminase-like protein.
- glnA. Site: AGCGCCATAACGGTGCG at -208 (score 4.9). Genes: glnA (PSPTO0359): Glutamine synthetase type I (EC 6.3.1.2).
- ntrB-ntrC. Sites: AGCACCTTTTTGGTGCA at -267 (score 5.3); AGCACCAGCATTGCGCG at -50 (score 4.2). Genes: ntrB (PSPTO0353): Nitrogen regulation protein NR(II) (EC 2.7.3.-); ntrC (PSPTO0352): Nitrogen regulation protein NR(I), Fis family.
